# LIG1 (DNA ligase 1)

Organism: Homo sapiens
Source: PhosphoSitePlus regulatory sites

Modified sites with a known effect (9):
- S51 phosphorylation: GVVSESDsPVKRPGR | function: molecular association, regulation; intracellular localization | process: cell cycle regulation; cytoskeletal reorganization; DNA repair, inhibited; cell growth, altered | protein binding: RFC1 (induced); RAD17 (disrupted); RFC1 (disrupted) | note: S51D mutant induces cellular senescence ; regulates DNA replication and repair | PMID 12851383; 19223468; 22952233
- S66 phosphorylation: KAARVLGsEGEEEDE | function: molecular association, regulation; intracellular localization | process: cell growth, altered | protein binding: RFC1 (induced); RAD17 (disrupted) | note: regulates DNA replication and repair | PMID 12851383; 19223468
- S76 phosphorylation: EEEDEALsPAKGQKP | function: molecular association, regulation; intracellular localization | process: cell growth, altered | protein binding: RFC1 (induced); RAD17 (disrupted) | note: regulates DNA replication and repair | PMID 12851383; 19223468
- K79 ubiquitylation: DEALSPAkGQKPALD | function: protein degradation | PMID 27573245
- S91 phosphorylation: ALDCSQVsPPRPATS | function: molecular association, regulation; intracellular localization; phosphorylation | process: cell growth, altered | protein binding: RFC1 (induced); RAD17 (disrupted) | note: primes other LIG1 phosphorylations; regulates DNA replication and repair | PMID 12851383; 19223468
- K192 ubiquitylation: PKPLKTSkAETPTES | function: protein degradation | PMID 27573245
- K226 ubiquitylation: KPPRRAPkTLSSFFT | function: protein degradation | PMID 27573245
- K376 ubiquitylation: VRAEAAEkGDVGLVA | domain DNA_ligase_A_N | function: protein degradation | PMID 27573245
- K795 monomethylation: EELQAICkLGTGFSD | domain DNA_ligase_A_C | function: molecular association, regulation | protein binding: L3MBTL iso4 (induced) | PMID 23583077

Protein type: DNA repair, damage; EC 6.5.1.1; Ligase
UniProt: P18858
